# 2 Fe2+ + Hydrogen peroxide + 2 H2O <=> 2 Iron(III) oxide-hydroxide + 4 H+
KEGG reaction R13252

Equation
2 Fe2+ + Hydrogen peroxide + 2 H2O <=> 2 Iron(III) oxide-hydroxide + 4 H+

Compounds
* H2O (C00001, H2O)
* Hydrogen peroxide (C00027, H2O2)
* H+ (C00080, H)
* Fe2+ (C14818, Fe)
* Iron(III) oxide-hydroxide (C22881, FeHO2)

Enzymes
* bacterial non-heme ferritin (EC 1.16.3.2)

Comment
* the second step of two-step reaction (see R13250, R13251+R13252)
